Enzyme: PR:000025976
Species: Mus musculus
Database: iPTMnet
Note: the organism is that of the substrates

Substrates (phosphorylation sites) (1):
- Smad2 (SMAD family member 2): S465 (PRO); S467 (PRO); PMID 8980228, 9346966; S435 (PRO); S437 (PRO)
